Organism: Homo sapiens

Complexes listed under this subunit:
1. TIRAP, [this subunit] [KEGG-MEDICUS]
2. D6RDG8, [this subunit] [PDB; PDB:9hgh]
3. IRAK2 x4, [this subunit] x6, IRAK4 x4 [PDB; PDB:3mop]
4. [this subunit] x13 [PDB; PDB:8yym, PDB:6i3n, PDB:8w8m]

Subunit: MYD88